Equation: L-ribulose + ATP = L-ribulose 5-phosphate + ADP + H(+)
Left side:
- L-ribulose: CHEBI:16880; formula C5H10O5, charge 0; SMILES O=C(CO)[C@@H](O)[C@@H](O)CO
- ATP [ATP(4−)]: CHEBI:30616; formula C10H12N5O13P3, charge -4; SMILES Nc1ncnc2c1ncn2[C@@H]1O[C@H](COP(=O)([O-])OP(=O)([O-])OP(=O)([O-])[O-])[C@@H](O)[C@H]1O
Right side:
- L-ribulose 5-phosphate [L-ribulose 5-phosphate(2−)]: CHEBI:58226; formula C5H9O8P, charge -2; SMILES O=C(CO)[C@@H](O)[C@@H](O)COP(=O)([O-])[O-]
- ADP [ADP(3−)]: CHEBI:456216; formula C10H12N5O10P2, charge -3; SMILES Nc1ncnc2c1ncn2[C@@H]1O[C@H](COP(=O)([O-])OP(=O)([O-])[O-])[C@@H](O)[C@H]1O
- H(+) [hydron]: CHEBI:15378; formula H, charge 1; SMILES [H+]
Reaction SMILES (left to right): O=C(CO)[C@@H](O)[C@@H](O)CO.NC1=NC=NC2=C1N=CN2[C@@H]1O[C@H](COP(=O)([O-])OP(=O)([O-])OP(=O)([O-])[O-])[C@@H](O)[C@H]1O>>O=C(CO)[C@@H](O)[C@@H](O)COP(=O)([O-])[O-].NC1=NC=NC2=C1N=CN2[C@@H]1O[C@H](COP(=O)([O-])OP(=O)([O-])[O-])[C@@H](O)[C@H]1O.[H+]
Status: approved, chemically balanced.

Enzymes curated in Swiss-Prot (77 proteins, 76 organisms):
- Anoxybacillus flavithermus (strain DSM 21510 / WK1): araB (B7GGV9; by sequence model)
- Bacillus licheniformis (strain ATCC 14580 / DSM 13 / JCM 2505 / CCUG 7422 / NBRC 12200 / NCIMB 9375 / NCTC 10341 / NRRL NRS-1264 / Gibson 46): araB (Q65GC1; by sequence model)
- Bacillus subtilis (strain 168): araB (P94524)
- Citrobacter koseri (strain ATCC BAA-895 / CDC 4225-83 / SGSC4696): araB (A8ALN9; by sequence model)
- Enterobacter sp. (strain 638): araB (A4W6G7; by sequence model)
- Erwinia tasmaniensis (strain DSM 17950 / CFBP 7177 / CIP 109463 / NCPPB 4357 / Et1/99): araB (B2VEQ9; by sequence model)
- Escherichia coli (strain 55989 / EAEC): araB (B7L4I4; by sequence model)
- Escherichia coli (strain ATCC 8739 / DSM 1576 / NBRC 3972 / NCIMB 8545 / WDCM 00012 / Crooks): araB (B1IRB5; by sequence model)
- Escherichia coli (strain K12 / MC4100 / BW2952): araB (C4ZPY6; by sequence model)
- Escherichia coli (strain K12): araB (P08204)
- Escherichia coli (strain SE11): araB (B6HZ43; by sequence model)
- Escherichia coli (strain SMS-3-5 / SECEC): araB (B1LFZ7; by sequence model)
- Escherichia coli (strain UTI89 / UPEC): araB (Q1RGD6; by sequence model)
- Escherichia coli O127:H6 (strain E2348/69 / EPEC): araB (B7UIA9; by sequence model)
- Escherichia coli O139:H28 (strain E24377A / ETEC): araB (A7ZHF4; by sequence model)
- Escherichia coli O157:H7: araB (P58541; by sequence model)
- Escherichia coli O157:H7 (strain EC4115 / EHEC): araB (B5YZ99; by sequence model)
- Escherichia coli O17:K52:H18 (strain UMN026 / ExPEC): araB (B7N7T7; by sequence model)
- Escherichia coli O1:K1 / APEC: araB (A1A7B0; by sequence model)
- Escherichia coli O45:K1 (strain S88 / ExPEC): araB (B7MAI6; by sequence model)
- Escherichia coli O6:H1 (strain CFT073 / ATCC 700928 / UPEC): araB (Q8FL88; by sequence model)
- Escherichia coli O6:K15:H31 (strain 536 / UPEC): araB (Q0TLS7; by sequence model)
- Escherichia coli O7:K1 (strain IAI39 / ExPEC): araB (B7NHG9; by sequence model)
- Escherichia coli O8 (strain IAI1): araB (B7M0F8; by sequence model)
- Escherichia coli O81 (strain ED1a): araB (B7MNS0; by sequence model)
- Escherichia coli O9:H4 (strain HS): araB (A7ZW13; by sequence model)
- Escherichia fergusonii (strain ATCC 35469 / DSM 13698 / CCUG 18766 / IAM 14443 / JCM 21226 / LMG 7866 / NBRC 102419 / NCTC 12128 / CDC 0568-73): araB (B7LVT4; by sequence model)
- Geobacillus kaustophilus (strain HTA426): araB (Q5KYP6; by sequence model)
- Geobacillus stearothermophilus (Bacillus stearothermophilus): araB (Q9S468; by sequence model)
- Geobacillus thermodenitrificans (strain NG80-2): araB (A4IPA2; by sequence model)
- Halalkalibacterium halodurans (strain ATCC BAA-125 / DSM 18197 / FERM 7344 / JCM 9153 / C-125) (Bacillus halodurans): araB (Q9KBQ3; by sequence model)
- Klebsiella pneumoniae subsp. pneumoniae (strain ATCC 700721 / MGH 78578): araB (A6T4K1; by sequence model)
- Klebsiella variicola (strain 342) (Klebsiella pneumoniae): araB (B5Y1Y0; by sequence model)
- Mycolicibacterium smegmatis (Mycobacterium smegmatis): araB (Q9LBQ3; by sequence model)
- Pectobacterium atrosepticum (strain SCRI 1043 / ATCC BAA-672) (Erwinia carotovora subsp. atroseptica): araB (Q6D4W6; by sequence model)
- Pectobacterium carotovorum subsp. carotovorum (strain PC1): araB (C6DH20; by sequence model)
- Salmonella agona (strain SL483): araB (B5F784; by sequence model)
- Salmonella arizonae (strain ATCC BAA-731 / CDC346-86 / RSK2980): araB (A9MQF0; by sequence model)
- Salmonella dublin (strain CT_02021853): araB (B5FI46; by sequence model)
- Salmonella enteritidis PT4 (strain P125109): araB (B5R1U0; by sequence model)
- Salmonella gallinarum (strain 287/91 / NCTC 13346): araB (B5RGD4; by sequence model)
- Salmonella heidelberg (strain SL476): araB (B4TJ60; by sequence model)
- Salmonella newport (strain SL254): araB (B4SU24; by sequence model)
- Salmonella paratyphi A (strain AKU_12601): araB (B5BL44; by sequence model)
- Salmonella paratyphi A (strain ATCC 9150 / SARB42): araB (Q5PDF1; by sequence model)
- Salmonella paratyphi B (strain ATCC BAA-1250 / SPB7): araB (A9MYN9; by sequence model)
- Salmonella schwarzengrund (strain CVM19633): araB (B4TWU9; by sequence model)
- Salmonella typhi: araB (P58542; by sequence model)
- Salmonella typhimurium (strain LT2 / SGSC1412 / ATCC 700720): araB (P06188; by sequence model)
- Serratia proteamaculans (strain 568): araB (A8GE05; by sequence model)
- Shigella boydii serotype 18 (strain CDC 3083-94 / BS512): araB (B2U269; by sequence model)
- Shigella boydii serotype 4 (strain Sb227): araB (Q326H2; by sequence model)
- Shigella dysenteriae serotype 1 (strain Sd197): araB (Q32K30; by sequence model)
- Shigella flexneri: araB (Q83MG5; by sequence model)
- Shigella flexneri serotype 5b (strain 8401): araB (Q0T8D4; by sequence model)
- Shigella sonnei (strain Ss046): araB (Q3Z5U8; by sequence model)
- Shouchella clausii (strain KSM-K16) (Alkalihalobacillus clausii): araB (Q5WL06; by sequence model)
- Staphylococcus aureus (strain COL): araB (Q5HIC3; by sequence model)
- Staphylococcus aureus (strain MRSA252): araB (Q6GJB6; by sequence model)
- Staphylococcus aureus (strain MSSA476): araB (Q6GBT5; by sequence model)
- Staphylococcus aureus (strain MW2): araB (Q8NXY1; by sequence model)
- Staphylococcus aureus (strain Mu3 / ATCC 700698): araB (A7WYY2; by sequence model)
- Staphylococcus aureus (strain Mu50 / ATCC 700699): araB (P63549; by sequence model)
- Staphylococcus aureus (strain N315): araB (P63550; by sequence model)
- Staphylococcus aureus (strain NCTC 8325 / PS 47): araB (Q2G0M6; by sequence model)
- Staphylococcus aureus (strain Newman): araB (A6QEK4; by sequence model)
- Staphylococcus aureus (strain USA300): araB (Q2FJ88; by sequence model)
- Staphylococcus aureus (strain bovine RF122 / ET3-1): araB (Q2YSA9; by sequence model)
- Staphylococcus epidermidis (strain ATCC 12228 / FDA PCI 1200): araB (Q8CRC6; by sequence model)
- Staphylococcus epidermidis (strain ATCC 35984 / DSM 28319 / BCRC 17069 / CCUG 31568 / BM 3577 / RP62A): araB (Q5HLQ6; by sequence model)
- Staphylococcus saprophyticus subsp. saprophyticus (strain ATCC 15305 / DSM 20229 / NCIMB 8711 / NCTC 7292 / S-41): araB2 (Q49V87; by sequence model); araB1 (Q49ZR6; by sequence model)
- Vibrio parahaemolyticus serotype O3:K6 (strain RIMD 2210633): araB (Q87FK5; by sequence model)
- Yersinia pestis: araB (P58543; by sequence model)
- Yersinia pestis bv. Antiqua (strain Antiqua): araB (Q1C7J2; by sequence model)
- Yersinia pestis bv. Antiqua (strain Nepal516): araB (Q1CIX8; by sequence model)
- Yersinia pseudotuberculosis serotype I (strain IP32953): araB (Q66AF7; by sequence model)

Literature: PMID:13502414, PMID:13539035, PMID:5336963

Enzyme classification: EC 2.7.1.16, ribulokinase
Gene Ontology function: GO:0008741 ribulokinase activity
Cross-references: EcoCyc RXN0-5116; MetaCyc RXN0-5116; KEGG R02439
Rhea entry RHEA:22072.
